Lrrn4 (MGI:MGI:2445154)
Organism: Mus musculus
Type: Gene Ontology causal activity model

Annotated activities:
- Lrrn4 has no recorded molecular function [no data found: GO_REF:0000015]
- Lrrn4 acts causally upstream of or within visual learning [mutant phenotype: PMID 15870286]
- Lrrn4 acts causally upstream of or within long-term memory [mutant phenotype: PMID 15870286]
Other statements:
- Lrrn4 (located in plasma membrane) [direct assay: PMID 15870286]